Pathway: gluconeogenesis
Organism: Pseudomonas aeruginosa (strain LESB58)

Class: Carbohydrate biosynthesis

Member: Fructose-1,6-bisphosphatase class 1, gene fbp (PLES_55001), UniProt B7V3K3, EC 3.1.3.11
  beta-D-fructose 1,6-bisphosphate + H2O = beta-D-fructose 6-phosphate + phosphate [RHEA:11064]
  Cofactors: Mg(2+)
  Location: Cytoplasm
  Evidence for the pathway: by sequence model
Member: Phosphoenolpyruvate carboxykinase (ATP), gene pckA (PLES_55861), UniProt B7V3T9, EC 4.1.1.49
  oxaloacetate + ATP = phosphoenolpyruvate + ADP + CO2 [RHEA:18617]
  Cofactors: Mn(2+)
  Location: Cytoplasm
  Evidence for the pathway: by sequence model
Member: Glucose-6-phosphate isomerase, gene pgi (PLES_51171), UniProt B7V1E4, EC 5.3.1.9
  alpha-D-glucose 6-phosphate = beta-D-fructose 6-phosphate [RHEA:11816]
  Location: Cytoplasm
  Evidence for the pathway: by sequence model
Member: Triosephosphate isomerase, gene tpiA (PLES_51331), UniProt B7V1G0, EC 5.3.1.1
  D-glyceraldehyde 3-phosphate = dihydroxyacetone phosphate [RHEA:18585]
  Location: Cytoplasm
  Evidence for the pathway: by sequence model
